Organism: Mus musculus

Receptors in cell-cell communication lists:
- Unc5a (Netrin receptor UNC5A): listed by Baccin 2020, Cain 2020, ConnectomeDB2025, LIANA mouse consensus, NicheNet v1, OmniPath ligrecextra, Skelly 2018; inferred from the human pair; secreted ligand; curators' verdict: not expressed; PMID 17174565
- Dcc (Netrin receptor DCC): listed by Baccin 2020, ConnectomeDB2025, LIANA mouse consensus, NicheNet v1, OmniPath ligrecextra, Skelly 2018; inferred from the human pair; stimulation; secreted ligand; curators' verdict: not expressed; PMID 17174565, 19721007
- Unc5b (Netrin receptor UNC5B): listed by CellChatDB v2, ConnectomeDB2025, OmniPath ligrecextra; Netrin signalling; cell-cell contact; PMID 31914695, 18719102
- Neo1 (Neogenin): listed by ConnectomeDB2025, NicheNet v1; predicted; PMID 18719102
- Ntrk2 (BDNF/NT-3 growth factors receptor): listed by CellChatDB v2, OmniPath ligrecextra; Netrin signalling; cell-cell contact; PMID 34531526
- Abcc6 (ATP-binding cassette sub-family C member 6): listed by Cain 2020
- Itga6 (Integrin alpha-6): listed by ConnectomeDB2025; inferred from the human pair; PMID 21799154
- Itgb1 (Integrin beta-1): listed by ConnectomeDB2025; inferred from the human pair; PMID 21799154
- Unc5d (Netrin receptor UNC5D): listed by CellChatDB v2; Netrin signalling; cell-cell contact

Ligand: Ntn4
Protein name: Netrin-4